Pathway figure: Lung cancer is also a hereditary disease
Paper: Lung cancer is also a hereditary disease. Patrick R. Benusiglio, et al. Eur Respir Rev. 2021 Dec 31;30(162):210045. PMC9488670, F3

Caption: Epithelial growth factor receptor (EGFR)-associated genetic susceptibility to lung cancer: referral criteria, assessment and testing pathway, and management of asymptomatic carriers. TKI: tyrosine kinase inhibitor.
